[aequorin] (cpd42774) in ModelSEED biochemistry

Formed in:
- O2 + apo-[aequorin]--coelenterazine <=> [aequorin] (rxn53985)
Consumed in:
- 3 Ca2+ + [aequorin] <=> Aequorin-dioxetanone (rxn53986)